CYM-5520
Rattus norvegicus, Comparative Toxicogenomics Database, MeSH C586763

Interactions in context:
- CYM-5520 inhibits the reaction [Taurolithocholic Acid results in decreased activity of ABCC2 protein] (PMID 31300867)
